Protoporphyrin-IX biosynthesis in Salmonella paratyphi A (strain AKU_12601)

Class: Porphyrin-containing compound metabolism

Sub-pathway: 5-aminolevulinate from L-glutamyl-tRNA(Glu)
Step 1 of 2: Glutamyl-tRNA reductase, gene hemA (SSPA1023), UniProt B5BI74, EC 1.2.1.70
  (S)-4-amino-5-oxopentanoate + tRNA(Glu) + NADP(+) = L-glutamyl-tRNA(Glu) + NADPH + H(+) [RHEA:12344]
  Function: Catalyzes the NADPH-dependent reduction of glutamyl-tRNA(Glu) to glutamate 1-semialdehyde (GSA).
  Evidence for the pathway: by sequence model
Step 2 of 2: Glutamate-1-semialdehyde 2,1-aminomutase, gene hemL (SSPA0201), UniProt B5BL82, EC 5.4.3.8
  (S)-4-amino-5-oxopentanoate = 5-aminolevulinate [RHEA:14265]
  Cofactors: pyridoxal 5'-phosphate
  Location: Cytoplasm
  Evidence for the pathway: by sequence model

Sub-pathway: coproporphyrinogen-III from 5-aminolevulinate
Step 2 of 4: Porphobilinogen deaminase, gene hemC (SSPA3518), UniProt B5BIU8, EC 2.5.1.61
  4 porphobilinogen + H2O = hydroxymethylbilane + 4 NH4(+) [RHEA:13185]
  Cofactors: dipyrromethane
  Function: Tetrapolymerization of the monopyrrole PBG into the hydroxymethylbilane pre-uroporphyrinogen in several discrete steps.
  Evidence for the pathway: by sequence model
Step 4 of 4: Uroporphyrinogen decarboxylase, gene hemE (SSPA3719), UniProt B5BJR6, EC 4.1.1.37
  uroporphyrinogen III + 4 H(+) = coproporphyrinogen III + 4 CO2 [RHEA:19865]
  Location: Cytoplasm
  Evidence for the pathway: by sequence model

Sub-pathway: protoporphyrinogen-IX from coproporphyrinogen-III (O2 route)
Step 1 of 1: Oxygen-dependent coproporphyrinogen-III oxidase, gene hemF (SSPA0389), UniProt B5BB50, EC 1.3.3.3
  coproporphyrinogen III + O2 + 2 H(+) = protoporphyrinogen IX + 2 CO2 + 2 H2O [RHEA:18257]
  Cofactors: a divalent metal cation
  Location: Cytoplasm
  Evidence for the pathway: by sequence model
